# References for The Integral Membrane Peroxisomal Protein Importer-2 (PPI2) Family (TC 9.A.17)

Amado, L., L. Percifull, R. Franzkoch, V. Flatemersch, E.J. Brüggemann, O.E. Psathaki, M. Schuldiner, M. Bohnert, M.H. Bülow, and A. González Montoro. (2025). Pex3 promotes formation of peroxisome-peroxisome and peroxisome-lipid droplet contact sites. Sci Rep 15: 24480.
Brown, L.A. and A. Baker. (2008). Shuttles and cycles: transport of proteins into the peroxisome matrix (review). Mol. Membr. Biol. 25: 363-375.
Hadden, D.A., B.A. Phillipson, K.A. Johnston, L.A. Brown, I.W. Manfield, M. El-Shami, I.A. Sparkes, and A. Baker. (2006). Arabidopsis PEX19 is a dimeric protein that binds the peroxin PEX10. Mol. Membr. Biol. 23: 325-336.
Karnik, S.K. and R.N. Trelease. (2005). Arabidopsis peroxin 16 coexists at steady state in peroxisomes and endoplasmic reticulum. Plant Physiol. 138: 1967-1981.
Matsuzono, Y. and Y. Fujiki. (2006). In vitro transport of membrane proteins to peroxisomes by shuttling receptor Pex19p. J. Biol. Chem. 281: 36-42.
Mayerhofer, P.U., M. Bañó-Polo, I. Mingarro, and A.E. Johnson. (2016). Human Peroxin PEX3 Is Co-translationally Integrated into the ER and Exits the ER in Budding Vesicles. Traffic 17: 117-130.
Pilar, A.V., K.P. Madrid, and A. Jardim. (2007). Interaction of Leishmania PTS2 receptor peroxin 7 with the glycosomal protein import machinery. Mol. Biochem. Parasitol. 158: 72-81.
Pinto, M.P., C.P. Grou, I.S. Alencastre, M.E. Oliveira, C. Sá-Miranda, M. Fransen, and J.E. Azevedo. (2006). The import competence of a peroxisomal membrane protein is determined by Pex19p before the docking step. J. Biol. Chem. 281: 34492-34502.
Yagita, Y., T. Hiromasa, and Y. Fujiki. (2013). Tail-anchored PEX26 targets peroxisomes via a PEX19-dependent and TRC40-independent class I pathway. J. Cell Biol. 200: 651-666.
Zimmermann, R., S. Lang, M. Lerner, F. Förster, D. Nguyen, V. Helms, and B. Schrul. (2021). Quantitative Proteomics and Differential Protein Abundance Analysis after the Depletion of PEX3 from Human Cells Identifies Additional Aspects of Protein Targeting to the ER. Int J Mol Sci 22:.